Pathway figure: Different types of cholesterol and their health implications
Paper: Understanding the link between lipid and ocular disorders for effective therapy. Muhammad Zulfiqah Sadikan, et al. Arch Med Sci. 2026;22(2). PMC13266743, F1
Possible Homo sapiens genes, matched automatically to the figure's text: IMPACT, RPE, ABCA1

Caption: Different types of cholesterol and their health implications. The figure delineates the pathways of dietary and endogenous cholesterol through the systemic lipoprotein transport system, highlighting the specific roles and pathological associations of various lipoproteins within the body
